A KEGG ortholog group

## Functional classification
* KEGG Orthology (KO) > Brite Hierarchies > Protein families: genetic information processing > Chromosome and associated proteins
* Chromosome and associated proteins > Eukaryotic type > Centromeric chromatin formation proteins > Kinetochore proteins > Centromere proteins

This ortholog is histone H3-like centromeric protein A.
KEGG ortholog K11495
Symbol: CENPA

## Genes in model organisms
* Homo sapiens (human): CENPA
* Mus musculus (house mouse): Cenpa
* Rattus norvegicus (rat): Cenpa
* Danio rerio (zebrafish): cenpa
* Schizosaccharomyces pombe (fission yeast): cnp1

## References
* Hu H et al. Structure of a CENP-A-histone H4 heterodimer in complex with chaperone HJURP. Genes Dev 25:901-6 (2011) PMID:21478274
